2 reactions in ModelSEED biochemistry, ordered through shared intermediates.

1. L-Phenylalanine <=> NH3 + (E)-Cinnamate
  L-phenylalanine ammonia-lyase (trans-cinnamate-forming), rxn00495; EC 4.3.1.24, 4.3.1.25, 4.3.1.5; dG'0 -1.0 +/- 0.2 kcal/mol (openTECR)
2. ATP + CoA + (E)-Cinnamate <=> PPi + AMP + Cinnamoyl-CoA
  trans-Cinnamate:CoA ligase (AMP-forming), rxn01613; EC 6.2.1.-, 6.2.1.12

These steps belong to the MetaCyc pathway trans-cinnamoyl-CoA biosynthesis.
Classes: Xanthone Biosynthesis; Benzoate Biosynthesis; Cinnamate Biosynthesis; Aromatic Compound Biosynthesis; Polyketide Biosynthesis; Phenylpropanoid Derivative Biosynthesis; Secondary Metabolite Biosynthesis
Contained in: benzoate biosynthesis III (CoA-dependent, non-β-oxidative); hyperxanthone E biosynthesis; benzoate biosynthesis I (CoA-dependent, β-oxidative); curcuminoid biosynthesis